SynGO synapse annotation of Gabra3
GO-CAM causal activity model. Organism: Rattus norvegicus.
Rationale: This paper shows that mIPSCs in nucleus reticularis thalami (nRT) neurons are mediated by alpha3-containing GABA-A-Rs. The paper uses a combination of channel properties finger printing (channel decay kinetics), protein expression/localization to synapses, and a pharmacological agent (zolpidem) that in the given concentration and gene expression distinguishes alpha1- from alpha3-containing GABA-A-Rs. Only alpha1-containing GABA-A-Rs have sensitivity to zolpidem at the used concentration. Fig.4: Co-localization with gephyrin (marker protein of GABA/Glycine postsynaptic specialization) is shown.. Experimental description: "Male Wistar rats (21-32 days old) were deeply anaesthetized..."
Gene products: Gabra3

Annotated activities:
1. activity of Gabra3 [confocal microscopy, immunodetection assay: PMID 22539847]
   occurs in: synapse (part of GABA-ergic synapse (part of dorsal plus ventral thalamus)) [PMID 22539847]